Reaction: Propanal + L-Glyceraldehyde 3-phosphate <-> 2-Methyl-2-deoxypentose 5-phosphate (SABIO-RK)

Lactobacillus plantarum: deoxyribose-phosphate aldolase (EC 4.1.2.4). Source: THE MECHANISM OF ACTION OF ALDOLASES. VII. FORMATION OF A 2-METHYL-2-DEOXYPENTOSE CATALYZED BY DEOXYRIBOSE 5-PHOSPHATE ALDOLASE (PMID 14285486).
  - L-Glyceraldehyde 3-phosphate + Propanal => 2-Methyl-2-deoxypentose 5-phosphate; concentration(2-Methyl-2-deoxypentose 5-phosphate) 0.00294 M, concentration(L-Glyceraldehyde 3-phosphate) 0.002 M, concentration(Enzyme) 0.005 mg/ml, Keq 41 M^-1, concentration(Propionaldehyde) 0.036 M
  - Propanal + L-Glyceraldehyde 3-phosphate => 2-Methyl-2-deoxypentose 5-phosphate; concentration(L-Glyceraldehyde 3-phosphate) 0.001 M, concentration(2-Methyl-2-deoxypentose 5-phosphate) 0.00075 M, Keq 31 M^-1, concentration(Propionaldehyde) 0.034 M, concentration(Enzyme) 0.005 mg/ml